Pathway figure: NAD+ redox balance, consumption and synthesis
Paper: Harnessing NAD+ Metabolism as Therapy for Cardiometabolic Diseases. Akash Chakraborty, et al. Curr Heart Fail Rep. ;19(4):157-169. PMC9339518, F1
Possible Homo sapiens genes, matched automatically to the figure's text: NAPRT, QPRT, NAMPT, AFMID, KMO, KYNU, HAAO, ACMSD

Caption: Redox turnover of NAD+ is essential for substrate catabolism, e.g. glycolysis (green). NAD+ is consumed as a substrate by Sirtuins, Parps and NAD+ hydrolases, yielding NAM and an ADPR moiety. These NAD+-consuming enzymes regulate PTMs of proteins, NAD+ levels and cellular functions. NAD+ is synthesized through three pathways- the de novo pathway (blue), the Preiss-Handler Pathway (yellow) and the salvage pathway (orange). De novo NAD+synthesis starts with IDO, mediating the rate-limiting step with the conversion of tryptophan to N-formylkin. After several enzymatic reactions, the intermediate, ACMS, undergoes spontaneous cyclization to form QA, which is the second rate-limiting step. ACMS can be further metabolized to AMS by ACMSD and enter TCA cycle. Inhibition of ACMSD is reported to elevate NAD+ levels by directing ACMS to NAD+synthesis via QA. QA is converted to NAMN by QPRT using PRPP as a co-substrate. In the Preiss-Handler pathway, NA is metabolized to NAMN by NAPRT. The de novo and Preiss–Handler pathways converge at NAMN, which is further metabolized into NAAD by NMNATs at the expense of ATP. NAD+ is synthesized from NAAD under the catalysis of NADS. NAM from NAD+ consumption and NR from diet serve as NAD+ precursors for the salvage pathway, in which NAM and NR are converted into a common product, NMN, by NAMPT or NMRK, respectively. NMN is converted into NAD+ by NMNAT, the same enzymes used in the Preiss-Handler pathways.Abbreviations: poly-ADP-ribose polymerases (Parps), nicotinamide phosphoribosyltransferase (Nampt), nicotinamide mononucleotide adenylyl transferases (Nmnats), NA phosphoribosyltransferase (Naprt), nicotinamide riboside kinases (Nmrks), quinolinic acid phosphoribosyltransferase (Qprt), indoleamine 2,3-dioxygenase (Ido), tryptophan 2,3-dioxygenase (Tdo), kynurenine monooxygenase (Kmo), kynureninase (Kynu), 3-hydroxyanthranilate-3,4-dioxygenase (Haao), ACMS decarboxylase (Acmsd), tryptophan (TRP), N-formylkynurenine (N-formylkin), L-kinurenine (L-KIN), 3-hydroxyanthranilate (3-HAA), α-amino-β-carboxymuconate-semialdehyde (ACMS), α-aminomuconate-semialdehyde (AMS), adenosine diphosphate ribose (ADPR), quinolinic acid (QA), nicotinic acid (NA), nicotinic acid mononucleotides (NAMN), nicotinic acid adenine dinucleotide (NAAD), nicotinamide mononucleotide (NMN), nicotinamide riboside (NR), post-translational modifications (PTMs).
